Type: peptide

Targets:
- BB1 receptor [NMBR] (antagonist; pIC50 6.2-6.3; human; PMID 19463875)
- BB2 receptor [GRPR] (antagonist; pIC50 5.0-5.5; human; PMID 19463875)

Ligand: D-Nal,Cys,Tyr,D-Trp,Orn,Val,Cys,Nal-NH2